Reaction: S-adenosyl-L-homocysteine (MNXM1102167) + an N1-methylguanine2535 in 23S rRNA (MNXM12410) + H(+) (MNXM1) = a guanine2535 in 23S rRNA (MNXM11733) + S-adenosyl-L-methionine (MNXM1363767)
Mass and charge balanced.

The same reaction in each source database:
- MetaCyc: S-adenosyl-L-methionine + a guanine2535 in 23S rRNA => S-adenosyl-L-homocysteine + an N1-methylguanine2535 in 23S rRNA + H+
- ModelSEED: S-Adenosyl-L-methionine + Guanine2535-in-23S-rRNA = S-Adenosyl-homocysteine + H+ + N1-methylguanine2535-in-23S-rRNA

Names: S-adenosyl-L-methionine:23S rRNA (guanine2535-N1)-methyltransferase; 23S rRNA (guanine2535-N1)-methyltransferase; AviRa; RXN-12228.c; 23S rRNA (guanine(2535)-N(1))-methyltransferase
EC numbers: 2.1.1.209 (23S rRNA (guanine(2535)-N(1))-methyltransferase)
Source identifiers: MetaCyc RXN-12228, ModelSEED rxn22635
MetaNetX MNXR117427
